MNXR117372: reaction in the MetaNetX namespace

Reaction: (9Z)-octadecenoate + a reduced flavin + O2 = (9S,10R)-epoxy-octadecanoate + an oxidized flavin + H2O
Not balanced or not checked.
Compounds:
- (9Z)-octadecenoate (MNXM1364393; chebi:30823), C18H33O2, charge -1, SMILES CCCCCCCC/C=C\CCCCCCCC(=O)[O-]
- a reduced flavin (MNXM728238; chebi:62787), C12H11N4O2*, charge 0, SMILES [*]N1C2=CC(C)=C(C)C=C2NC2=C1NC(=O)NC2=O
- O2 (MNXM735438; chebi:15379), O2, charge 0, SMILES O=O
- (9S,10R)-epoxy-octadecanoate (MNXM1369149; chebi:137461), C18H33O3, charge -1, SMILES CCCCCCCC[C@H]1O[C@H]1CCCCCCCC(=O)[O-]
- an oxidized flavin (MNXM729100; chebi:60531), C12H8N4O2*, charge -1, SMILES [*]N1C2=CC(C)=C(C)C=C2N=C2C(=O)[N-]C(=O)N=C21
- H2O (WATER; mnx:WATER), H2O, charge 0, SMILES [H]O[H]
EC numbers: 1.14.14.M33

The same reaction in each source database:
- MetaCyc RXN-12143: oleate + a reduced [NADPH-hemoprotein reductase] + dioxygen => 9,10-epoxystearate + an oxidized [NADPH-hemoprotein reductase] + H2O
